A view of superpathway of flavonoid and flavonol biosynthesis leading to anthocyanin biosynthesis and accumulation showing expression profile of genes associated with individual reactions
VitisCyc: a metabolic pathway knowledgebase for grapevine (Vitis vinifera). Sushma Naithani, et al. Front Plant Sci. 2014;5:644. PMC4260676, F4

A view of superpathway of flavonoid and flavonol biosynthesis leading to anthocyanin biosynthesis and accumulation showing expression profile of genes associated with individual reactions. The genes expression data depicts change in the expression of individual genes in the pulp tissue of grape berry during four ripening transitions. GS-PV: fold change in gene expression in green soft stage compared to prevéraison stage. PS-GS: fold change in gene expression in pink soft stage compared to green soft stage. RS-PS: fold change in gene expression in red soft, ripe stage compared to pink soft stage. The fold change in the gene expression values are depicted by red (>20), yellow (15–20), dark blue (10–15), light blue (5–10) and green (2–5) colors. By clicking on “More Detail” icon users can see functional annotations of the genes and chemical structure of the compounds.
